D-glucarate degradation in Gillisella ampelina (strain ATCC BAA-846 / DSM 112012 / S4) (Agrobacterium vitis)

Class: Carbohydrate acid metabolism

Sub-pathway: 2,5-dioxopentanoate from D-glucarate
Step 2 of 2: Probable 5-dehydro-4-deoxyglucarate dehydratase, gene Avi_5701, UniProt B9K1N4, EC 4.2.1.41
  5-dehydro-4-deoxy-D-glucarate + H(+) = 2,5-dioxopentanoate + CO2 + H2O [RHEA:24608]
  Evidence for the pathway: by sequence model
